Organism: Homo sapiens
Source: miRTarBase
Content: experimentally tested microRNA to target interactions; genes are those of the organism named

Repressed targets with strong evidence (3):
- HPSE (heparanase): ChIP-seq, Immunohistochemistry, Luciferase reporter assay, qRT-PCR, Western blot; PMID 27685626
- LMTK1 (lemur tail kinase 1): Luciferase reporter assay, qRT-PCR, Western blot; PMID 27485693
- PTGS2 (prostaglandin-endoperoxide synthase 2): Luciferase reporter assay (site CAGCUCAG); PMID 23611898

Weak evidence from HITS-CLIP, PMID 19536157 (5):
- ANKRD18A (ankyrin repeat domain 18A)
- CMC4 (C-X9-C motif containing 4)
- FAM13A (family with sequence similarity 13 member A)
- GBP4 (guanylate binding protein 4)
- TTC33 (tetratricopeptide repeat domain 33)

Weak evidence from HITS-CLIP, PMID 22927820 (2):
SPRED1, ZNF716

Weak evidence from HITS-CLIP, PMID 23313552 (21):
- ADH5 (alcohol dehydrogenase 5 (class III), chi polypeptide)
- CCNB1 (cyclin B1)
- CEMIP2 (cell migration inducing hyaluronidase 2)
- FNIP1 (folliculin interacting protein 1)
- GTF3C4 (general transcription factor IIIC subunit 4)
- HASPIN (histone H3 associated protein kinase)
- HIF1A (hypoxia inducible factor 1 subunit alpha)
- MED16 (mediator complex subunit 16)
- MOCS3 (molybdenum cofactor synthesis 3)
- MPLKIP (M-phase specific PLK1 interacting protein)
- MTMR12 (myotubularin related protein 12)
- PLCXD1 (phosphatidylinositol specific phospholipase C X domain containing 1)
- PNO1 (partner of NOB1 homolog)
- PPIL4 (peptidylprolyl isomerase like 4)
- RPS19 (ribosomal protein S19)
- RREB1 (ras responsive element binding protein 1)
- SCD (stearoyl-CoA desaturase)
- SLC25A32 (solute carrier family 25 member 32)
- SLC35A5 (solute carrier family 35 member A5)
- TRIM72 (tripartite motif containing 72)
- UBXN2A (UBX domain protein 2A)

Weak evidence from HITS-CLIP, PMID 23706177 (7):
CEP57L1 INTS7 PRIM2 STX2 TFCP2 TRMT9B ZNF578

Weak evidence from HITS-CLIP, PMID 23824327 (6):
- GSN (gelsolin)
- PDCL3 (phosducin like 3)
- ZNF557 (zinc finger protein 557)
- PCNX2 (pecanex 2)
- IMP4 (IMP U3 small nucleolar ribonucleoprotein 4)
- CLSTN3 (calsyntenin 3)

Weak evidence from HITS-CLIP, PMID 27418678 (1):
H2AC12

Weak evidence from PAR-CLIP, PMID 20371350 (7):
IFT140, MCTS1, PBX2P1, PEX26, RUNX3, ZBTB18, ZNF268

Weak evidence from PAR-CLIP, PMID 21572407 (7):
CDKN1A DYRK2 ENTPD5 PVR SMARCA5 SMARCE1 ZFP36L2

Weak evidence from PAR-CLIP, PMID 22012620 (6):
CLEC12B, IL17REL, MTHFD1, RAB37, SELENOS, TIMM29

Weak evidence from PAR-CLIP, PMID 22100165 (3):
APOA1 FGD4 FPR2

Weak evidence from PAR-CLIP, PMID 23446348 (6):
- CEP97 (centrosomal protein 97)
- GXYLT2 (glucoside xylosyltransferase 2)
- LUZP1 (leucine zipper protein 1)
- TMBIM6 (transmembrane BAX inhibitor motif containing 6)
- ZNF250 (zinc finger protein 250)
- ZNF860 (zinc finger protein 860)

Weak evidence from PAR-CLIP, PMID 23592263 (47):
- NME2 (NME/NM23 nucleoside diphosphate kinase 2)
- GSR (glutathione-disulfide reductase)
- HMGB2 (high mobility group box 2)
- NOM1 (nucleolar protein with MIF4G domain 1)
- SETD3 (SET domain containing 3, actin N3(tau)-histidine methyltransferase)
- EPS15L1 (epidermal growth factor receptor pathway substrate 15 like 1)
- ZNF587 (zinc finger protein 587)
- TPD52L2 (TPD52 like 2)
- PHF5A (PHD finger protein 5A)
- NME1-NME2 (NME1-NME2 readthrough)
- MPL (MPL proto-oncogene, thrombopoietin receptor)
- BCAS4 (breast carcinoma amplified sequence 4)
- NARF (nuclear prelamin A recognition factor)
- ACSBG1 (acyl-CoA synthetase bubblegum family member 1)
- MRPS14 (mitochondrial ribosomal protein S14)
- CCND1 (cyclin D1)
- TRAF1 (TNF receptor associated factor 1)
- GTF2F1 (general transcription factor IIF subunit 1)
- TFAP2B (transcription factor AP-2 beta)
- MORN4 (MORN repeat containing 4)
- TMEM120B (transmembrane protein 120B)
- CARD8 (caspase recruitment domain family member 8)
- FADS6 (fatty acid desaturase 6)
- DUSP19 (dual specificity phosphatase 19)
- SGPP2 (sphingosine-1-phosphate phosphatase 2)
- GDE1 (glycerophosphodiester phosphodiesterase 1)
- DNAL1 (dynein axonemal light chain 1)
- LYRM4 (LYR motif containing 4)
- DDX6 (DEAD-box helicase 6)
- SIGLEC14 (sialic acid binding Ig like lectin 14)
- IL10RA (interleukin 10 receptor subunit alpha)
- ZFX (zinc finger protein X-linked)
- NT5DC3 (5'-nucleotidase domain containing 3)
- GPR157 (G protein-coupled receptor 157)
- AP1S3 (adaptor related protein complex 1 subunit sigma 3)
- ICOSLG (inducible T cell costimulator ligand)
- STK17B (serine/threonine kinase 17b)
- PLEC (plectin)
- POFUT2 (protein O-fucosyltransferase 2)
- RNPS1 (RNA binding protein with serine rich domain 1)
- FAM162A (family with sequence similarity 162 member A)
- ZFAND4 (zinc finger AN1-type containing 4)
- SKI (SKI proto-oncogene)
- ZMAT5 (zinc finger matrin-type 5)
- NEDD4L (NEDD4 like E3 ubiquitin protein ligase)
- KCTD10 (potassium channel tetramerization domain containing 10)
- YWHAZ (tyrosine 3-monooxygenase/tryptophan 5-monooxygenase activation protein zeta)

Weak evidence from PAR-CLIP, PMID 24398324 (2):
ZCCHC3, TMED4

Weak evidence from PAR-CLIP, PMID 26701625 (27):
ATP8B2, CNBP, ATP6V0E1, PIGW, ZBTB3, GRB2, ZCCHC4, PRR27, PBX2, HS6ST1, HP1BP3, FOXK1, PELP1, SNAPC3, ALG9, FGFR1, MICB, CCDC9B, TMEM127, FAT3, RBM28, ANKS1A, RUSF1, ELFN2, MTPAP,
FBXL18, TERF1

Weak evidence from PAR-CLIP, PMID 27292025 (46):
SLC30A7, LHPP, CYP20A1, KLF2, DYNC1LI2, MCM9, SHOC2, CDC42EP4, SCD5, NFAT5, IRGQ, USP1, WHAMM, DNTTIP2, LPAR2, HES6, RAD51, PKNOX1, CYP7B1, SUSD1, SIRT3, PAK2, RPL18A, SLC10A6, PPP1R12B,
CCPG1, MAST3, LRRD1, ZNF490, GGCX, HOMEZ, ZNF431, RBSN, RBM4B, ZNF141, KNL1, POLR3K, COLCA1, TRMT2B, FEM1A, TMEM33, APOBEC3F, PTCD2, MSMO1, IER5, GNPTAB

microRNA: hsa-miR-558
